A mathematical model

Compartments: cell (size 1) GO:0005623

Species
- O2*-: symbol species_0000001; initial 0; CHEBI:18421; KEGG C00704
- Cu(II)ZnSOD: symbol species_0000002; initial 5e-06; InterPro IPR001424
- H2O2: symbol species_0000006; initial 0; CHEBI:16240; KEGG C00027
- LOO*: symbol species_0000007; initial 0
- HO*: symbol species_0000008; initial 0; CHEBI:29191
- LOOH: symbol species_0000009; initial 0; KEGG C01025; CHEBI:61051
- L*: symbol species_0000011; initial 0; CHEBI:18059
- SODtotal: symbol species_0000016; initial 1e-05; InterPro IPR001424
- Cat: symbol species_0000017; initial 1e-05; InterPro IPR002226

Reactions
1. v16: O2*- => (nothing)
   rate = k10 * HO2star * compartment_0000001
   Reaction16 showed in the paper is a fast equilibrium reaction. HO2* =" H+" + "O2*-". So in the equation (1) in the paper, you will see there is one item k10*"HO2*" . However, most simulation software does not support fast reaction yet, so curator creat this fake v16 reaction in order to make the final ODE correct.
2. v2: O2*- + Cu(II)ZnSOD => (nothing)
   rate = compartment_0000001 * k2 * species_0000001 * species_0000002
   GO:0004784
3. v1: (nothing) => O2*-
   rate = compartment_0000001 * k1
   GO:0042554
4. v3: O2*- => H2O2 + Cu(II)ZnSOD
   rate = compartment_0000001 * k3 * species_0000001 * Cu_I_ZnSOD
   GO:0004784, EC 1.15.1.2, KEGG R05743
5. v13a: (nothing) => Cu(II)ZnSOD
   rate = compartment_0000001 * k13a * Cu_I_ZnSOD
   GO:0009055
6. v13b: Cu(II)ZnSOD => (nothing)
   rate = compartment_0000001 * k13b * species_0000002
   GO:0009055
7. v17: L* => LOO*
   rate = compartment_0000001 * k17 * species_0000011
8. v18: LOO* => L* + LOOH
   rate = compartment_0000001 * k18 * species_0000007
9. v19: 2 LOO* => (nothing)
   rate = compartment_0000001 * k19 * species_0000007^2
10. v4: O2*- + LOO* => LOOH
   rate = compartment_0000001 * k4 * species_0000001 * species_0000007
11. v5: O2*- + H2O2 => 2 HO*
   rate = compartment_0000001 * k5 * species_0000001 * species_0000006
12. v6: H2O2 => 2 HO*
   modifier: Cu(II)ZnSOD (raises the rate)
   rate = compartment_0000001 * k6 * species_0000006 * species_0000002
13. v7: H2O2 => (nothing)
   modifier: Cat (raises the rate)
   rate = compartment_0000001 * k7 * species_0000006 * species_0000017
   EC 1.11.1.6, GO:0004096
14. v9: HO* => (nothing)
   rate = compartment_0000001 * k9 * species_0000008
   GO:0044248
15. v10: (nothing) => L* + H2O2
   rate = compartment_0000001 * k10 * HO2star
16. v11: HO* => L*
   rate = compartment_0000001 * k11 * species_0000008
17. v12: LOOH => (nothing)
   rate = compartment_0000001 * k12 * species_0000009

Rules and equations
- Cu_I_ZnSOD = species_0000016 - species_0000002
- HO2star = species_0000001 / 100

Parameters
k1 = 6.6e-07; k10 = 1000; k11 = 2.5e+08; k12 = 0.38; k13a = 0.0087; k13b = 0.0087; k17 = 30000; k18 = 7; k19 = 88000; k2 = 1.6e+09; k3 = 1.6e+09; k4 = 100000
k5 = 20000; k6 = 1; k7 = 3.4e+07; k9 = 1e+06

This is kowald1 (SBML model, repository ICB-DCM/solverstudy).